CILK1 (Homo sapiens): relations recorded in HumanCyc
The pairs below are inferred automatically from reactions and complexes. Any citations are for those, not for the pair itself.

CILK1 catalyses a step that follows the step catalysed by OGA [PMID 11788610].